# EFL1
Type: protein
Organism: Homo sapiens
Identifier: Q7Z2Z2
Protein name: Elongation factor-like GTPase 1

Curated causal relations that act on it:
- SBDS (Ribosome maturation protein SBDS) up-regulates EFL1 by binding.
  Evidence (PMID 21536732; Homo sapiens, leukemia cell): Sbds stimulates 60s-dependent gtp hydrolysis by efl1